Ubiquinone and other terpenoid-quinone biosynthesis in an unnamed organism
Subsystem of iRhto1108C (BioModels MODEL2408140001), a genome-scale metabolic model of an unnamed organism. It holds 11 reactions and 11 genes.
The model assigns no subsystems; reactions are grouped by the KEGG pathway of their KEGG reaction, so a group may be only a fragment of its pathway.

- 3-(4-hydroxyphenyl)pyruvate + L-glutamate <=> 2-oxoglutarate + L-tyrosine in the cytoplasm. tyrosine transaminase (EC 2.6.1.1), encoded by ARO8 [rt7471] or BNA3,ALT2 [rt7697].
- 3-(4-hydroxyphenyl)pyruvate + L-glutamate => 2-oxoglutarate + L-tyrosine in the peroxisome. tyrosine transaminase (EC 2.6.1.1), encoded by AAT2 [rt0568] or rt1784 or rt5562.
- chorismate => 4-hydroxybenzoate + pyruvate in the cytoplasm. chorismate pyruvate lyase (EC 4.1.3.40), no gene assigned.
- 4-Coumarate + ATP + CoA => AMP + p-coumaroyl-CoA + diphosphate in the peroxisome. 4-coumarate-CoA ligase (EC 6.2.1.2), encoded by rt6434 or rt3465 or PCS60 [rt5332] or rt8267.
- 3-(4-hydroxyphenyl)pyruvate + H+ + NADH <=> 3-(4-hydroxyphenyl)lactate + NAD in the cytoplasm. 4-hydroxyphenylpyruvate reductase (EC 1.1.1.237), encoded by unknown gene.
- 3-(4-hydroxyphenyl)lactate => 4-Coumarate + H2O in the cytoplasm. 4-hydroxyphenyllactate hydro-lyase (EC 4.2.1.-), encoded by unknown gene.
- 4-Coumarate + ATP + CoA => AMP + p-coumaroyl-CoA + diphosphate in the cytoplasm. 4-coumarate-CoA ligase (EC 6.2.1.2), encoded by rt6434 or rt3465 or PCS60 [rt5332] or rt8267.
- CoA + p-coumaroyl-CoA + H2O + NAD => 4-hydroxybenzoyl-CoA + acetyl-CoA + H+ + NADH in the cytoplasm. 4-hydroxybenzoyl-CoA synthase, encoded by unknown gene.
- 4-hydroxybenzoyl-CoA + H2O => 4-hydroxybenzoate + CoA + H+ in the cytoplasm. 4-hydroxybenzoate formation (EC 3.1.2.23), encoded by unknown gene.
- 4-hydroxybenzoate + nonaprenyl diphosphate => 3-nonaprenyl-4-hydroxybenzoic acid + diphosphate in the mitochondrion. 4-hydroxybenzoate nonaprenyltransferase (EC 2.5.1.39), encoded by COQ2 [rt6869].
- S-adenosyl-L-methionine + demethyl-coenzyme Q9 + NADPH => S-adenosyl-L-homocysteine + NADP(+) + ubiquinol-9 in the mitochondrion. nonaprenyldihydroxybenzoate methyltransferase (EC 2.1.1.64), encoded by COQ3 [rt3097].

Genes: ARO8, BNA3,ALT2, AAT2, rt1784, rt5562, rt6434, rt3465, PCS60, rt8267, COQ2, COQ3